Reaction: GDPmannose + alpha-D-Mannosyl-beta-D-mannosyl-diacetylchitobiosyldiphosphodolichol <-> GDP (SABIO-RK)